MNXR190067: melibiose galactohydrolase

Reaction: melibiose (MNXM1103965) + H2O (WATER) = alpha-D-glucose (MNXM1105027) + alpha-D-galactose (MNXM1364486)
Mass and charge balanced.
Compounds:
- melibiose (MNXM1103965; chebi:28053), C12H22O11, charge 0, SMILES OC[C@H]1O[C@H](OC[C@H]2OC(O)[C@H](O)[C@@H](O)[C@@H]2O)[C@H](O)[C@@H](O)[C@H]1O
- H2O (WATER; mnx:WATER), H2O, charge 0, SMILES [H]O[H]
- alpha-D-glucose (MNXM1105027; chebi:17925), C6H12O6, charge 0, SMILES OC[C@H]1O[C@H](O)[C@H](O)[C@@H](O)[C@@H]1O
- alpha-D-galactose (MNXM1364486; chebi:28061), C6H12O6, charge 0, SMILES OC[C@H]1O[C@H](O)[C@H](O)[C@@H](O)[C@H]1O
EC numbers: 3.2.1.22 (alpha-galactosidase)

The same reaction in each source database:
- ModelSEED rxn15139 (melibiose galactohydrolase; R01101): H2O + Melibiose = alpha-D-Galactose + alpha-D-Glucose
